Reaction: 12(S)-HPETE hydroxymutase
KEGG reaction R07039

Equation:
12(S)-HPETE <=> Hepoxilin A3

Compounds:
12(S)-HPETE (C05965, C20H32O4)
Hepoxilin A3 (C14808, C20H32O4)

Substrate-product pairs:
12(S)-HPETE / Hepoxilin A3 (RC01723)

Pathways:
Arachidonic acid metabolism (map00590)
Metabolic pathways (map01100)

Enzymes:
hydroperoxy icosatetraenoate isomerase (EC 5.4.4.7)

Orthologs:
hydroperoxy icosatetraenoate dehydratase/isomerase (ALOXE3, K18684): human ALOXE3
